Organisms with evidence: not recorded in this copy
Source: MetaCyc

Steps:
1. acrylonitrile + 2 H2O => acrylate + ammonium (EC 3.5.5.7)
   enzyme: aliphatic nitrilase, gene not recorded (protein aliphatic nitrilase subunit)

Pathway name: acrylonitrile degradation II

Identifier: PWY-7309
Pathway class: Acrylonitrile Degradation
Part of: superpathway of acrylonitrile degradation
Expected taxonomic range: Pseudomonadota; Actinobacteria
